Selenium
Brycon cephalus, Comparative Toxicogenomics Database, MeSH D012643

Interactions in context:
- Selenium inhibits the reaction [Methyl Parathion results in increased activity of CAT protein] (PMID 18655848)
